OptFlux repository model iJP962: Reactions with no subsystem (part 3 of 4)
Organism: an organism that the file does not name
850 reactions and 726 genes.

397. Glutaminyl-tRNA synthetase (GlntRNA) (IR10383)
   tRNA (Gln) + ATP + L-Glutamine → Pyrophosphate + AMP + L-Glutaminyl-tRNA(Gln)  (cytosol)
   Genes: PP2904

398. 2-keto-4-methylthiobutyrate transamination (IR10060)
   2-keto-4-methylthiobutyrate + L-Glutamine → L-Methionine + 4-carbamoyl-2-oxobutanate  (cytosol)
   Genes: PP1972

399. Carbon-dioxide:L-glutamine amido-ligase (ADP-forming,carbamate-phosphorylating) (IR00316)
   HCO3- + 2 ATP + L-Glutamine + H2O → Orthophosphate + Carbamoyl phosphate + 2 H+ + 2 ADP + L-Glutamate  (cytosol)
   Genes: PP4724 and PP4723

400. Carbamoyl-phosphate:L-aspartate carbamoyltransferase (IR03648)
   Carbamoyl phosphate + L-Aspartate → Orthophosphate + H+ + N-Carbamoyl-L-aspartate  (cytosol)
   Genes: PP4998 and PP4999

401. (S)-Dihydroorotate amidohydrolase (RR01103)
   (S)-Dihydroorotate + H2O ⇌ H+ + N-Carbamoyl-L-aspartate  (cytosol)
   Genes: PP1086

402. UTP:ammonia ligase(ADP-forming) (IR00314)
   UTP + ATP + L-Glutamine + H2O → CTP + Orthophosphate + 2 H+ + ADP + L-Glutamate  (cytosol)
   Genes: PP1610

403. ATP:nucleoside-diphosphate phosphatransferase (RR00311)
   ATP + CDP ⇌ CTP + ADP  (cytosol)
   Genes: PP0849

404. CTP aminohydrolase (IR00309)
   CTP + H+ + H2O → UTP + NH4+  (cytosol)
   Genes: PP1100

405. ATP:nucleoside-diphosphate phosphatransferase (RR00109)
   UDP + ATP ⇌ UTP + ADP  (cytosol)
   Genes: PP0849

406. UTP:alpha-D-glucose-1-phosphate uridylyltransferase (RR00146)
   UTP + H+ + D-Glucose 1-phosphate ⇌ Pyrophosphate + UDPglucose  (cytosol)
   Genes: PP3821

407. UDPglucose 4-epimerase (RR00147)
   UDPglucose ⇌ UDP-D-galactose  (cytosol)
   Genes: PP3129

408. UDPglucose:NAD+ oxidoreductase (IR00144)
   2 NAD+ + UDPglucose + H2O → 3 H+ + UDPglucuronate + 2 NADH  (cytosol)
   Genes: PP2926

409. L-Glutamine amidohydrolase (IR00122)
   L-Glutamine + H2O → NH4+ + L-Glutamate  (cytosol)
   Genes: PP2453

410. Hydrogenobyrinate + 2 L-Glutamine + 2 ATP + 2 H2O >=<Hydrogenobyrinate a,c diamide + 2 Orthophosphate + 2 L-Glutamate +2 ADP (IR02688)
   2 ATP + Hydrogenobyrinate + 2 L-Glutamine + 2 H2O → 2 Orthophosphate + 2 H+ + Hydrogenobyrinate a,c diamide + 2 ADP + 2 L-Glutamate  (cytosol)
   Genes: PP1673

411. Hydrogenobyrinate a,c diamide + Cobalt + ATP >=<Cob(II)yrinate a,c diamide + Orthophosphate + ADP (IR02691)
   Cobalt + ATP + Hydrogenobyrinate a,c diamide + H2O → Cob(II)yrinate a,c diamide + Orthophosphate + ADP  (cytosol)
   Genes: PP3507

412. asparaginyl-tRNA synthase (glutamine-hydrolysing) (IR10384)
   L-Aspartyl-tRNA(Asn) + ATP + L-Glutamine + H2O → L-Asparaginyl-tRNA(Asn) + Orthophosphate + H+ + ADP + L-Glutamate  (cytosol)
   Genes: PP0930 and PP0931 and PP0932

413. L-Aspartate:L-glutamine amido-ligase (AMP-forming) (IR00318)
   ATP + L-Glutamine + L-Aspartate + H2O → Pyrophosphate + AMP + H+ + L-Glutamate + L-Asparagine  (cytosol)
   Genes: PP1750

414. L-Asparagine amidohydrolase (IR00250)
   L-Asparagine + H2O → NH4+ + L-Aspartate  (cytosol)
   Genes: (PP2453) or (PP0495) or (PP1160)

415. ATP:L-aspartate 4-phosphotransferase (RR00245)
   ATP + L-Aspartate ⇌ 4-Phospho-L-aspartate + ADP  (cytosol)
   Genes: PP4473

416. L-Aspartate-4-semialdehyde:NADP+ oxidoreductase (phosphorylating) (RR03822)
   L-Aspartate 4-semialdehyde + Orthophosphate + NADP+ ⇌ H+ + NADPH + 4-Phospho-L-aspartate  (cytosol)
   Genes: (PP1992) or (PP1989)

417. L-Aspartic acid:oxygen oxidoreductase (deaminating) (IR00193)
   Oxygen + L-Aspartate + H2O → H2O2 + Oxaloacetate + NH4+  (cytosol)
   Genes: PP1426

418. L-Aspartate + Oxygen >=< Iminoaspartate + H2O2 (IR00246)
   Oxygen + L-Aspartate → H2O2 + Iminoaspartate  (cytosol)
   Genes: PP1426

419. L-Aspartate 1-carboxy-lyase (IR00254)
   H+ + L-Aspartate → CO2 + beta-Alanine  (cytosol)

420. Aspartyl-tRNA synthetase (IR09920)
   ATP + tRNA(Asp) + L-Aspartate → Pyrophosphate + AMP + L-Aspartyl-tRNA(Asp)  (cytosol)
   Genes: PP1213

421. L-Aspartate ammonia-lyase (IR00255)
   L-Aspartate → Fumarate + NH4+  (cytosol)
   Genes: PP5338

422. Aspartyl-tRNA synthetase (Asn) (IR10382)
   ATP + L-Aspartate + tRNA(Asn) → Pyrophosphate + AMP + L-Aspartyl-tRNA(Asn)  (cytosol)
   Genes: PP1213

423. IMP:L-aspartate ligase (GDP-forming) (IR03590)
   IMP + L-Aspartate + GTP → Orthophosphate + 2 H+ + GDP + N6-(1,2-Dicarboxyethyl)-AMP  (cytosol)
   Genes: PP4889

424. ATP:(d)GMP phosphotransferase (RR00171)
   GMP + ATP ⇌ ADP + GDP  (cytosol)
   Genes: PP5296

425. Guanosine 5'-monophosphate phosphohydrolase (IR00777)
   GMP + H2O → Orthophosphate + Guanosine  (cytosol)
   Genes: (PP1414) or (PP1620) or (PP2531)

426. Guanosine ribohydrolase (IR00917)
   Guanosine + H2O → D-Ribose + Guanine  (cytosol)
   Genes: PP2460

427. Guanine aminohydrolase (IR00916)
   H+ + Guanine + H2O → Xanthine + NH4+  (cytosol)
   Genes: PP4281

428. Xanthosine 5'-phosphate phosphohydrolase (IR01570)
   Xanthosine 5'-phosphate + H2O → Xanthosine + Orthophosphate  (cytosol)
   Genes: (PP1414) or (PP1620) or (PP2531)

429. Xanthosine ribohydrolase (IR01181)
   Xanthosine + H2O → Xanthine + D-Ribose  (cytosol)
   Genes: PP2460

430. Inosine 5'-monophosphate phosphohydrolase (IR03583)
   IMP + H2O → Orthophosphate + Inosine  (cytosol)
   Genes: (PP1414) or (PP1620) or (PP2531)

431. Biotin:CoA ligase (AMP-forming) (IR00696)
   ATP + H+ + Biotin → Pyrophosphate + Biotinyl-5'-AMP  (cytosol)
   Genes: PP0437

432. Cobalt-precorrin 3 + S-Adenosyl-L-methionine >=<Cobalt-precorrin 4 + S-Adenosyl-L-homocysteine (RR03159)
   S-Adenosyl-L-methionine + Cobalt-precorrin 3 ⇌ S-Adenosyl-L-homocysteine + Cobalt-precorrin 4  (cytosol)
   Genes: PP4826

433. 3-demethylubiquinone-9 3-methyltransferase (RR09898)
   S-Adenosyl-L-methionine + 3-Demethylubiquinone-9 ⇌ H+ + S-Adenosyl-L-homocysteine + Ubiquinone-9  (cytosol)
   Genes: PP1765

434. cobalt-precorrin-4 methyltransferase (RR03160)
   S-Adenosyl-L-methionine + Cobalt-precorrin 4 ⇌ H+ + S-Adenosyl-L-homocysteine + Cobalt-precorrin 5  (cytosol)
   Genes: PP3410

435. S-Adenosyl-L-methionine:precorrin-4 C20-methyltransferase (IR02208)
   S-Adenosyl-L-methionine + Precorrin 2 → Precorrin 3A + 8 H+ + S-Adenosyl-L-homocysteine  (cytosol)
   Genes: PP4827

436. Precorrin 3A + Oxygen >=< Precorrin 3B (IR02681)
   Precorrin 3A + Oxygen + 2 H+ + NADH → NAD+ + Precorrin 3B + H2O  (cytosol)
   Genes: PP4829

437. S-Adenosyl-L-methionine:precorrin-3B C17-methyltransferase (IR02666)
   S-Adenosyl-L-methionine + Precorrin 3B → Precorrin 4 + 3 H+ + S-Adenosyl-L-homocysteine  (cytosol)
   Genes: PP4826

438. S-adenosyl-L-methionine:precorrin-4 C11 methyltransferase (IR02667)
   S-Adenosyl-L-methionine + Precorrin 4 → H+ + S-Adenosyl-L-homocysteine + Precorrin 5  (cytosol)
   Genes: PP3410

439. Precorrin 6X + Acetate + S-Adenosyl-L-homocysteine >=<Precorrin 5 + S-Adenosyl-L-methionine + H2O (R) (IR07060)
   S-Adenosyl-L-methionine + 6 H+ + Precorrin 5 + H2O → Precorrin 6X + Acetate + S-Adenosyl-L-homocysteine  (cytosol)
   Genes: PP3763

440. Precorrin-6Y:NADP+ oxidoreductase (R) (IR07023)
   Precorrin 6X + H+ + NADPH → Precorrin 6Y + NADP+  (cytosol)
   Genes: PP4832

441. S-Adenosyl-L-methionine:1-precorrin-6Y C5,15-methyltransferase(C-12-decarboxylating) (IR02645)
   2 S-Adenosyl-L-methionine + Precorrin 6Y → 2 H+ + 2 S-Adenosyl-L-homocysteine + Precorrin 8X + CO2  (cytosol)
   Genes: PP4830

442. Precorrin 8X 11,12-methylmutase (IR02665)
   Precorrin 8X → Hydrogenobyrinate + 6 H+  (cytosol)
   Genes: PP4828

443. 3-Dimethylubiquinonol 3-methyltransferase (IR04300)
   2-Octaprenyl-3-methyl-5-hydroxy-6-methoxy-1,4-benzoquinol + S-Adenosyl-L-methionine → H+ + S-Adenosyl-L-homocysteine + Ubiquinol-8  (cytosol)
   Genes: PP1765

444. uroporphyrinogen methyltransferase (IR04287)
   2 S-Adenosyl-L-methionine + Uroporphyrinogen III → Sirohydrochlorin + H+ + 2 S-Adenosyl-L-homocysteine  (cytosol)
   Genes: (PP0188) or (PP3999) or (PP2090)

445. SHCHD2 (IR04283)
   NAD+ + Sirohydrochlorin → Sirochlorin + H+ + NADH  (cytosol)
   Genes: PP3999

446. S-Adenosyl-L-methionine:uroporphyrin-III C-methyltransferase (R) (IR06019)
   Sirochlorin + Iron → Siroheme + 3 H+  (cytosol)
   Genes: PP3999

447. S-adenosylmethione:2-demethylmenaquinone methyltransferase (IR04289)
   S-Adenosyl-L-methionine + 2-Demethylmenaquinone 8 → H+ + Menaquinone 8 + S-Adenosyl-L-homocysteine  (cytosol)
   Genes: PP5011

448. IR02607
   S-Adenosyl-L-methionine + 2-Octaprenyl-6-methoxy-1,4-benzoquinone → H+ + S-Adenosyl-L-homocysteine + 2-Octaprenyl-3-methyl-6-methoxy-1,4-benzoquinone  (cytosol)
   Genes: PP5011

449. 2-Octaprenyl-3-methyl-6-methoxy-1,4-benzoquinol hydroxylase (IR08933)
   Oxygen + 2 2-Octaprenyl-3-methyl-6-methoxy-1,4-benzoquinone → 2 2-Octaprenyl-3-methyl-5-hydroxy-6-methoxy-1,4-benzoquinol  (cytosol)
   Genes: PP5197

450. 2-Octaprenyl-6-hydroxyphenol + S-Adenosyl-L-methionine >=<2-Octaprenyl-6-methoxyphenol + S-Adenosyl-L-homocysteine (IR02605)
   S-Adenosyl-L-methionine + 2-Octaprenyl-6-hydroxyphenol → 2-Octaprenyl-6-methoxyphenol + H+ + S-Adenosyl-L-homocysteine  (cytosol)
   Genes: PP1765

451. 2-octaprenyl-6-methoxyphenol hydroxylase (IR02606)
   2-Octaprenyl-6-methoxyphenol + Oxygen + H+ + NADPH → 2-Octaprenyl-6-methoxy-1,4-benzoquinone + NADP+ + H2O  (cytosol)
   Genes: PP5199

452. ferredoxin-NADP reductase (RR09957)
   H+ + NADP+ + ferrodoxin (reduced form 4:2) ⇌ NADPH + ferrodoxin (oxidized form 4:2)  (cytosol)
   Genes: PP1638

453. pseudomonas Lipid A disaccaride synthase (IR09646)
   Pseudomonas aeruginosa Lipid X + UDP-2-NH-(3OH-C12:0),3-O-(3OH-C10:0)glucosamine → UDP + H+ + Pseudomonas Lipid A Disaccharide  (cytosol)
   Genes: PP1604

454. Pseudomonas Tetraacyldisaccharide 4'kinase (IR09661)
   ATP + Pseudomonas Lipid A Disaccharide → Pseudomonas aeruginosa Lipid A precursor + H+ + ADP  (cytosol)
   Genes: PP1900

455. trans-Dec-2-enoyl-[acyl-carrier protein] - trans-Dec-2-enoyl-[acyl-carrier protein] isomerase (IR10371)
   trans-Dec-2-enoyl-[acyl-carrier protein] → cis-3-Decenoyl-[acyl-carrier protein]  (cytosol)
   Genes: PP4174

456. cis-3-Decenoyl-[acyl-carrier protein]:malonyl-[acyl-carrier-protein] C-acyltransferase (IR09689)
   H+ + cis-3-Decenoyl-[acyl-carrier protein] + Malonyl-[acyl-carrier protein] → acyl carrier protein + cis-3-oxo-dodec-5-enoyl-ACP + CO2  (cytosol)
   Genes: PP4175

457. (3R)-3-Hydroxy-cis-dodec-5-enoyl-[acyl-carrier-protein]:NADP+ oxidoreductase (IR09690)
   H+ + cis-3-oxo-dodec-5-enoyl-ACP + NADPH → R-3-hydroxy-(5Z)-dodecenoyl-ACP + NADP+  (cytosol)
   Genes: PP1914 or PP0581 or PP2783

458. (3R)-3-Hydroxy-cis-dodec-5-enoyl-[acyl-carrier-protein] hydro-lyase (IR09691)
   R-3-hydroxy-(5Z)-dodecenoyl-ACP → trans,cis-Dodec-2,5-dienoyl-acp + H2O  (cytosol)
   Genes: PP4147 or PP1602

459. trans,cis-Dodec-2,5-dienoyl-acp 2-reductase (IR09692)
   trans,cis-Dodec-2,5-dienoyl-acp + H+ + NADH → NAD+ + cis-5-dodecenoyl-acp  (cytosol)

460. cis-5-dodecenoyl-[acyl-carrier protein]:malonyl-[acyl-carrier-protein] C-acyltransferase (IR09693)
   cis-5-dodecenoyl-acp + H+ + Malonyl-[acyl-carrier protein] → acyl carrier protein + cis-3-oxo-tetradec-7-enoyl-ACP + CO2  (cytosol)
   Genes: PP4175

461. (3R)-3-Hydroxy-cis-tetradec-7-enoyl-[acyl-carrier-protein]:NADP+ oxidoreductase (IR09694)
   H+ + NADPH + cis-3-oxo-tetradec-7-enoyl-ACP → R-3-hydroxy-(7Z)-tetradecenoyl-ACP + NADP+  (cytosol)
   Genes: PP1914 or PP0581 or PP2783

462. (3R)-3-Hydroxy-cis-tetradec-7-enoyl-[acyl-carrier-protein] hydro-lyase (IR09695)
   R-3-hydroxy-(7Z)-tetradecenoyl-ACP → trans,cis-tetradec-2,7-dienoyl-acp + H2O  (cytosol)
   Genes: PP4147 or PP1602

463. trans,cis-tetradec-2,7-dienoyl-acp 2-reductase (IR09696)
   trans,cis-tetradec-2,7-dienoyl-acp + H+ + NADH → NAD+ + cis-7-tetradecenoyl-acp  (cytosol)

464. cis-7-tetradecenoyl-[acyl-carrier protein]:malonyl-[acyl-carrier-protein] C-acyltransferase (IR09697)
   cis-7-tetradecenoyl-acp + Malonyl-[acyl-carrier protein] → acyl carrier protein + H+ + cis-3-oxo-hexadec-9-enoyl-ACP + CO2  (cytosol)
   Genes: PP4175

465. (3R)-3-Hydroxy-cis-hexadec-9-enoyl-[acyl-carrier-protein]:NADP+ oxidoreductase (IR09698)
   H+ + cis-3-oxo-hexadec-9-enoyl-ACP + NADPH → R-3-hydroxy-(9Z)-hexadecenoyl-ACP + NADP+  (cytosol)
   Genes: PP1914 or PP0581 or PP2783

466. (3R)-3-Hydroxy-cis-hexadec-9-enoyl-[acyl-carrier-protein] hydro-lyase (IR09699)
   R-3-hydroxy-(9Z)-hexadecenoyl-ACP → trans,cis-hexadec-2,9-dienoyl-acp + H2O  (cytosol)
   Genes: PP4147 or PP1602

467. trans,cis-hexadec-2,9-dienoyl-acp 2-reductase (IR09700)
   trans,cis-hexadec-2,9-dienoyl-acp + H+ + NADH → NAD+ + cis-9-hexadecenoyl-acp  (cytosol)

468. cis-9-hexadecenoyl-[acyl-carrier protein]:malonyl-[acyl-carrier-protein] C-acyltransferase (IR09701)
   H+ + cis-9-hexadecenoyl-acp + Malonyl-[acyl-carrier protein] → acyl carrier protein + cis-3-oxo-oxadec-11-enoyl-ACP + CO2  (cytosol)
   Genes: PP4175

469. (3R)-3-Hydroxy-cis-octadec-11-enoyl-[acyl-carrier-protein]:NADP+ oxidoreductase (IR09702)
   H+ + NADPH + cis-3-oxo-oxadec-11-enoyl-ACP → R-3-hydroxy-(11Z)-octadecenoyl-ACP + NADP+  (cytosol)
   Genes: PP1914 or PP0581 or PP2783

470. (3R)-3-Hydroxy-cis-octadec-11-enoyl-[acyl-carrier-protein] hydro-lyase (IR09703)
   R-3-hydroxy-(11Z)-octadecenoyl-ACP → trans,cis-octadec-2,11-dienoyl-acp + H2O  (cytosol)
   Genes: PP4147 or PP1602

471. trans,cis-octadec-2,11-dienoyl-acp 2-reductase (IR09704)
   trans,cis-octadec-2,11-dienoyl-acp + H+ + NADH → NAD+ + cis-11-octadecenoyl-acp  (cytosol)

472. alginate o-acetyltransferase (IR09927)
   Epimerized Alginate Dimer + Acetyl-ACP → acyl carrier protein + Acetylated Alginate  (cytosol)
   Genes: PP1280 or PP1279 or PP1278

473. (3R)-3-Hydroxytetradecanoyl-[acyl-carrier-protein]:NADP+ oxidoreductase (IR09653)
   H+ + NADPH + 3-Oxotetradecanoyl-[acyl-carrier protein] → R-3-hydroxy-myristoyl-ACP + NADP+  (cytosol)
   Genes: PP1914 or PP0581 or PP2783

474. (3R)-3-Hydroxymyristoyl-[acyl-carrier-protein] hydro-lyase (IR09651)
   R-3-hydroxy-myristoyl-ACP → Tetradecenoyl-ACP (n-C14:1ACP) + H2O  (cytosol)
   Genes: PP4147 or PP1602

475. Myristoyl-[acyl-carrier protein] synthase (IR09644)
   H+ + Tetradecenoyl-ACP (n-C14:1ACP) + NADH → NAD+ + Myristoyl-ACP (n-C14:0ACP)  (cytosol)

476. Tetradecanoyl-[acyl-carrier-protein]:malonyl-[acyl-carrier-protein]  C-acyltransferase (IR09680)
   H+ + Myristoyl-ACP (n-C14:0ACP) + Malonyl-[acyl-carrier protein] → acyl carrier protein + 3-Oxohexadecanoyl-[acyl-carrier protein] + CO2  (cytosol)
   Genes: PP1916 or PP4175

477. (3R)-3-Hydroxyhexadecanoyl-[acyl-carrier-protein]:NADP+ oxidoreductase (IR09681)
   3-Oxohexadecanoyl-[acyl-carrier protein] + H+ + NADPH → R-3-hydroxy-hexadecanoyl-ACP + NADP+  (cytosol)
   Genes: PP1914 or PP0581 or PP2783

478. (3R)-3-Hydroxyhexadecanoyl-[acyl-carrier-protein] hydro-lyase (IR09682)
   R-3-hydroxy-hexadecanoyl-ACP → Hexadecenoyl-ACP (n-C16:1ACP) + H2O  (cytosol)
   Genes: PP4147 or PP1602

479. Palmitoyl-[acyl-carrier protein] synthase (RR09683)
   Hexadecenoyl-ACP (n-C16:1ACP) + H+ + NADH ⇌ NAD+ + Palmitoyl-ACP (n-C16:0ACP)  (cytosol)

480. Hexadecanoyl-[acyl-carrier-protein]:malonyl-[acyl-carrier-protein]  C-acyltransferase (IR09684)
   Palmitoyl-ACP (n-C16:0ACP) + H+ + Malonyl-[acyl-carrier protein] → acyl carrier protein + CO2 + 3-Oxooctadecanoyl-[acyl-carrier protein]  (cytosol)
   Genes: PP1916 or PP4175

481. (3R)-3-Hydroxyhexadecanoyl-[acyl-carrier-protein]:NADP+ oxidoreductase (IR09685)
   H+ + NADPH + 3-Oxooctadecanoyl-[acyl-carrier protein] → R-3-hydroxy-octadecanoyl-ACP + NADP+  (cytosol)
   Genes: PP1914 or PP0581 or PP2783

482. (3R)-3-Hydroxyoctadecanoyl-[acyl-carrier-protein] hydro-lyase (IR09686)
   R-3-hydroxy-octadecanoyl-ACP → Octadecenoyl-ACP (n-C18:1ACP) + H2O  (cytosol)
   Genes: PP2795 or PP3553

483. Octadecanoyl-[acyl-carrier protein] synthase (IR09687)
   H+ + Octadecenoyl-ACP (n-C18:1ACP) + NADH → Octadecanoyl-ACP + NAD+  (cytosol)
   Genes: PP2795 or PP3553

484. (3R)-3-Hydroxyoctadecanoyl-[acyl-carrier-protein] hydro-lyase (IR09965)
   R-3-hydroxy-octadecanoyl-ACP → trans-Octadec-2-enoyl-[acyl-carrier-protein] + H2O  (cytosol)
   Genes: PP4147 or PP1602

485. Octadecanoyl-[acyl-carrier protein]:malonyl-CoA  C-acyltransferase (IR10039)
   H+ + NADH + trans-Octadec-2-enoyl-[acyl-carrier-protein] → Octadecanoyl-ACP + NAD+  (cytosol)

486. S-2-hydroxymyristoyl-ACP synthase (IR09892)
   Oxygen + 2 Myristoyl-ACP (n-C14:0ACP) → 2 S-2-hydroxymyristoyl-[acyl-carrier protein]  (cytosol)
   Genes: PP4570 or PP2423

487. O3-Acetyl-L-serine acetate-lyase (adding hydrogen sulfide) (IR01775)
   O-Acetyl-L-serine + Thiosulfate + H+ → Acetate + S-Sulfo-L-cysteine  (cytosol)
   Genes: PP1654

488. L-serine ammonia-lyase (IR03538)
   L-Serine → Pyruvate + NH4+  (cytosol)
   Genes: PP0297 or PP0987 or PP3144 or PP3191 or PP3446 or PP4430 or PP5149 or PP2930

489. Seryl-tRNA synthetase (IR10006)
   L-Serine + ATP + tRNA(Ser) → Pyrophosphate + AMP + L-Seryl-tRNA(Ser)  (cytosol)
   Genes: PP4000

490. 5,10-Methylenetetrahydrofolate:NADP+ oxidoreductase (RR00771)
   5,10-Methylenetetrahydrofolate + NADP+ ⇌ 5,10-Methenyltetrahydrofolate + H+ + NADPH  (cytosol)
   Genes: (PP2265) or (PP1945)

491. 5,10-Methenyltetrahydrofolate 5-hydrolase(decyclizing) (RR00902)
   5,10-Methenyltetrahydrofolate + H2O ⇌ 10-Formyltetrahydrofolate  (cytosol)
   Genes: PP1945 or PP2265

492. 10-Formyltetrahydrofolate amidohydrolase (IR00597)
   10-Formyltetrahydrofolate + H2O → Formate + H+ + Tetrahydrofolate  (cytosol)
   Genes: (PP1943) or (PP0327) or (PP1367)

493. 5-Methyltetrahydrofolate:NADP+ oxidoreductase (IR05151)
   H+ + 5,10-Methylenetetrahydrofolate + NADH → NAD+ + 5-Methyltetrahydrofolate  (cytosol)
   Genes: PP4977

494. 5,10-Methylenetetrahydrofolate:3-methyl-2-oxobutanoatehydroxymethyltransferase (IR00776)
   3-Methyl-2-oxobutanoate + 5,10-Methylenetetrahydrofolate + H2O → 2-Dehydropantoate + Tetrahydrofolate  (cytosol)
   Genes: PP4699

495. (R)-Pantoate:NADP+ 2-oxidoreductase (RR01408)
   (R)-Pantoate + NADP+ ⇌ 2-Dehydropantoate + H+ + NADPH  (cytosol)
   Genes: PP1351 or PP2998 or PP2325

496. 5,10-Methylenetetrahydrofolate:dUMP C-methyltransferase (IR01158)
   dUMP + 5,10-Methylenetetrahydrofolate → Dihydrofolate + dTMP  (cytosol)
   Genes: PP5141

497. ATP:dTMP phosphotransferase (RR01151)
   dTMP + ATP ⇌ ADP + dTDP  (cytosol)

498. ATP:nucleoside-diphosphate phosphatransferase (RR01150)
   ATP + dTDP ⇌ dTTP + ADP  (cytosol)
   Genes: PP0849

499. dTTP:alpha-D-glucose-1-phosphate thymidylyltransferase (RR01292)
   dTTP + H+ + D-Glucose 1-phosphate ⇌ dTDPglucose + Pyrophosphate  (cytosol)
   Genes: PP1783

500. dTDPglucose >=< 4,6-Dideoxy-4-oxo-dTDP-D-glucose + H2O (IR03486)
   dTDPglucose → 4,6-Dideoxy-4-oxo-dTDP-D-glucose + H2O  (cytosol)
   Genes: PP1785

501. 4,6-Dideoxy-4-oxo-dTDP-D-glucose >=<dTDP-4-dehydro-6-deoxy-L-mannose (RR03487)
   4,6-Dideoxy-4-oxo-dTDP-D-glucose ⇌ dTDP-4-dehydro-6-deoxy-L-mannose  (cytosol)
   Genes: (PP0265) or (PP1782)

502. dTDP-6-deoxy-L-mannose:NADP+ 4-oxidoreductase (RR01607)
   dTDP-6-deoxy-L-mannose + NADP+ ⇌ dTDP-4-dehydro-6-deoxy-L-mannose + H+ + NADPH  (cytosol)
   Genes: PP1784

503. Thymidylate 5'-phosphohydrolase (IR03716)
   dTMP + H2O → Orthophosphate + Thymidine  (cytosol)
   Genes: (PP1414) or (PP1620) or (PP2531)

504. Hydorogen-peroxide:hydrogen-peroxide oxidoreductase (IR00329)
   H2O2 + Methanol → Formaldehyde + 2 H2O  (cytosol)
   Genes: (PP2887) or (PP0115) or (PP0481) or (PP3668) or (PP0235)

505. Formaldehyde:NAD+ oxidoreductase (IR00331)
   NAD+ + Formaldehyde + H2O → Formate + 2 H+ + NADH  (cytosol)
   Genes: PP0328

506. Methanol + PQQ >=< PQQH2 + Formaldehyde (IR03599)
   Methanol + PQQ → Formaldehyde + PQQH2  (cytosol)
   Genes: PP2674

507. Histidyl-tRNA synthetase (IR10031)
   tRNA(His) + ATP + L-Histidine → L-Histidyl-tRNA(His) + Pyrophosphate + AMP  (cytosol)
   Genes: PP0854

508. Isoleucyl-tRNA synthetase (IR09968)
   tRNA(Ile) + L-Isoleucine + ATP → Pyrophosphate + AMP + L-Isoleucyl-tRNA(Ile)  (cytosol)
   Genes: PP0603

509. Leucyl-tRNA synthetase (IR09969)
   tRNA(Leu) + ATP + L-Leucine → Pyrophosphate + AMP + L-Leucyl-tRNA(Leu)  (cytosol)
   Genes: PP4794

510. Lysyl-tRNA synthetase (IR09970)
   tRNA(Lys) + ATP + L-Lysine → Pyrophosphate + AMP + L-Lysyl-tRNA (Lys)  (cytosol)
   Genes: PP1496

511. Prolyl-tRNA synthetase (IR09999)
   tRNA(Pro) + L-Proline + ATP → Pyrophosphate + AMP + L-Prolyl-tRNA(Pro)  (cytosol)
   Genes: PP1205

512. Threonyl-tRNA synthetase (IR10059)
   tRNA(Thr) + ATP + L-Threonine → Pyrophosphate + AMP + L-Threonyl-tRNA(Thr)  (cytosol)
   Genes: PP2465

513. Valyl-tRNA synthetase (IR10049)
   ATP + tRNA(Val) + L-Valine → L-Valyl-tRNA(Val) + Pyrophosphate + AMP  (cytosol)
   Genes: PP0977

514. L-Arginine iminohydrolase (IR00296)
   L-Arginine + H2O → NH4+ + L-Citrulline  (cytosol)
   Genes: PP1001

515. L-Arginine carboxy-lyase (IR00307)
   L-Arginine + H+ → Agmatine + CO2  (cytosol)
   Genes: PP0567

516. Agmatine amidinohydrolase (IR03609)
   Agmatine + H2O → Urea + Putrescine  (cytosol)
   Genes: (PP2196) or (PP4523)

517. 4-Guanidinobutanoate amidinohydrolase (RR01100)
   4-Guanidinobutanoate + H2O ⇌ 4-Aminobutanoate + Urea  (cytosol)
   Genes: PP4523

518. Urea amidohydrolase (IR00095)
   Urea + 2 H+ + H2O → 2 NH4+ + CO2  (cytosol)
   Genes: PP2844 and PP2843 and PP2845

519. Putrescine:2-oxoglutarate aminotransferase (IR03607)
   Putrescine + 2-Oxoglutarate → 4-Aminobutanal + L-Glutamate  (cytosol)
   Genes: PP5182

520. 4-Aminobutanal:NAD+ 1-oxidoreductase (IR01467)
   NAD+ + 4-Aminobutanal + H2O → 4-Aminobutanoate + 2 H+ + NADH  (cytosol)
   Genes: PP5278 or PP2589 or PP2680 or PP5258 or PP3463 or PP0545 or PP2694 or PP3357

521. 4-aminobutanoate cyclization reaction (IR10067)
   4-Aminobutanal → H+ + 1-pyrroline + H2O  (cytosol)

522. 1-pyrroline dehydrogenase (IR09889)
   NAD+ + 1-pyrroline + 2 H2O → 4-Aminobutanoate + H+ + NADH  (cytosol)
   Genes: PP5278 or PP2589 or PP2680 or PP5258 or PP3463 or PP0545 or PP2694 or PP3357

523. 4-Aminobutyraldehyde:NAD+ oxidoreductase (IR01097)
   4-Aminobutanal + NADP+ + H2O → 4-Aminobutanoate + 2 H+ + NADPH  (cytosol)
   Genes: PP5278 or PP2589 or PP2680 or PP5258 or PP3463 or PP0545 or PP2694 or PP3357

524. S-Adenosylmethioninamine:putrescine 3-aminopropyltransferase (IR03784)
   S-Adenosylmethioninamine + Putrescine → Spermidine + H+ + 5'-Methylthioadenosine  (cytosol)

525. Methylthioadenosine methylthioribohydrolase (IR03651)
   5'-Methylthioadenosine + H2O → Adenine + 5-Methylthio-D-ribose  (cytosol)
   Genes: PP3254

526. ATP:S5-methyl-5-thio-D-ribose 1-phosphotransferase (IR02305)
   ATP + 5-Methylthio-D-ribose → 5-Methylthio-D-ribose 1-phosphate + H+ + ADP  (cytosol)

527. 5-Methylthio-5-deoxy-D-ribose-1-phosphate ketol-isomerase (RR02464)
   5-Methylthio-D-ribose 1-phosphate ⇌ 5-Methylthio-5-deoxy-D-ribulose 1-phosphate  (cytosol)
   Genes: PP1766

528. MDRPD (IR04238)
   5-Methylthio-5-deoxy-D-ribulose 1-phosphate → 2,3-diketo5-methylthio-1-phosphopentane + H2O  (cytosol)

529. enolase-phosphatase E-1 (IR10053)
   2,3-diketo5-methylthio-1-phosphopentane + H2O → Orthophosphate + 2 H+ + 1,2-dihydroxy-3-keto-5-methylthiopentene  (cytosol)

530. 1,2-dihydroxy-3-keto-5-methylthiopentene dioxygenase (3-methylthiopropionate) (IR10025)
   Oxygen + 1,2-dihydroxy-3-keto-5-methylthiopentene → Formate + 3-(Methylthio)propionic acid + CO  (cytosol)
   Genes: PP1832

531. 1,2-dihydroxy-3-keto-5-methylthiopentene dioxygenase (2-keto-4-methylthiobutyrate) (IR09949)
   Oxygen + 1,2-dihydroxy-3-keto-5-methylthiopentene → Formate + 2-keto-4-methylthiobutyrate  (cytosol)
   Genes: PP1832

532. Agmatine iminohydrolase (IR00857)
   Agmatine + H2O → N-Carbamoylputrescine + NH4+  (cytosol)
   Genes: PP0266

533. L-Ornithine ammonia-lyase(cyclizing) (IR00374)
   L-Ornithine → L-Proline + NH4+  (cytosol)
   Genes: (PP4431) or (PP3190) or (PP3533)

534. Proline dehydrogenase (IR10001)
   L-Proline + FAD + H2O → FADH2 + L-Glutamate 5-semialdehyde  (cytosol)
   Genes: PP4947

535. L-Glutamate 5-semialdehyde >=< (S)-1-Pyrroline-5-carboxylate + H2O (RR01903)
   L-Glutamate 5-semialdehyde ⇌ (S)-1-Pyrroline-5-carboxylate + H+ + H2O  (cytosol)

536. L-Proline:NADP+ 5-oxidoreductase (R) (IR05172)
   (S)-1-Pyrroline-5-carboxylate + 2 H+ + NADPH → L-Proline + NADP+  (cytosol)
   Genes: PP5095

537. L-Glutamate 5-semialdehyde:NAD+ oxidoreductase (IR00116)
   NAD+ + L-Glutamate 5-semialdehyde + H2O → 2 H+ + L-Glutamate + NADH  (cytosol)
   Genes: PP4947

538. Ornithine Decarboxylase (IR08934)
   L-Ornithine + H+ → Putrescine + CO2  (cytosol)
   Genes: PP0864

539. L-Leucine:NAD+ oxidoreductase(deaminating) (RR00708)
   NAD+ + L-Leucine + H2O ⇌ 4-Methyl-2-oxopentanoate + H+ + NH4+ + NADH  (cytosol)
   Genes: PP4617

540. 4-Methyl-2-oxopentanoate:NAD+ oxidoreductase(CoA-mehtylpropanoylating) (IR03777)
   4-Methyl-2-oxopentanoate + NAD+ + CoA → 3-Methylbutanoyl-CoA + NADH + CO2  (cytosol)
   Genes: PP4404 and PP4401 and PP4402 and PP4403

541. 3-Methylbutanoyl-CoA:(acceptor) 2,3-oxidoreductase (IR02277)
   3-Methylbutanoyl-CoA + FAD → FADH2 + 3-Methylcrotonyl-CoA  (cytosol)
   Genes: PP2216 or PP2437 or PP1893

542. 3-Hydroxyisopentyl-CoA hydro-lyase (RR02299)
   3-Hydroxyisovaleryl-CoA ⇌ 3-Methylcrotonyl-CoA + H2O  (cytosol)
   Genes: PP2136 or PP4066 or PP1412 or PP1845 or PP4030

543. 3-Methylcrotonoyl-CoA:carbon-dioxide ligase (ADP-forming) (IR02300)
   HCO3- + ATP + 3-Methylcrotonyl-CoA → 3-Methylglutaconyl-CoA + Orthophosphate + H+ + ADP  (cytosol)
   Genes: PP4065 and PP4067

544. (S)-3-Hydroxy-3-methylglutaryl-CoA hydro-lyase (RR01142)
   (S)-3-Hydroxy-3-methylglutaryl-CoA ⇌ 3-Methylglutaconyl-CoA + H2O  (cytosol)
   Genes: PP4066

545. 3-Oxopropanoate:NAD+ oxidoreductase (decarboxylating,CoA-acetylating) (IR00406)
   NAD+ + 3-Oxopropanoate + CoA → Acetyl-CoA + CO2 + NADH  (cytosol)
   Genes: (PP0597) or (PP4667)

546. Succinate-semialdehyde:NADP+ oxidoreductase (IR00414)
   Succinate semialdehyde + NADP+ + H2O → Succinate + 2 H+ + NADPH  (cytosol)
   Genes: PP0213 or PP2488

547. 2-Oxogluterate dehydrogenase (IR08963)
   NAD+ + CoA + 2-Oxoglutarate → Succinyl-CoA + NADH + CO2  (cytosol)
   Genes: PP4187 and PP4188 and PP4189

548. 5-Aminopentanoate:2-oxoglutarate aminotransferase (IR01266)
   2-Oxoglutarate + 5-Aminopentanoate → 5-Oxopentanoate + L-Glutamate  (cytosol)
   Genes: PP0214

549. Glutarate-semialdehyde:NAD+ oxidoreductase (IR01347)
   NAD+ + 5-Oxopentanoate + H2O → 2 H+ + Glutarate + NADH  (cytosol)
   Genes: PP0213

550. Glutarate:CoA ligase (ADP-forming) (IR01348)
   ATP + Glutarate + CoA → Orthophosphate + Glutaryl-CoA + ADP  (cytosol)

551. Glutaryl-CoA:(acceptor) 2,3-oxidoreductase (decarboxylating) (IR01420)
   FAD + H+ + Glutaryl-CoA → FADH2 + Crotonoyl-CoA + CO2  (cytosol)
   Genes: PP0158

552. (S)-3-Hydroxybutanoyl-CoA hydro-lyase (RR03886)
   (S)-3-Hydroxybutanoyl-CoA ⇌ Crotonoyl-CoA + H2O  (cytosol)
   Genes: PP2136 or PP4066 or PP1412 or PP1845 or PP4030

553. L-erythro-4-Hydroxyglutamate:2-oxoglutarate aminotransferase (IR04173)
   L-erythro-4-Hydroxyglutamate + H+ + 2-Oxoglutarate → D-4-Hydroxy-2-oxoglutarate + L-Glutamate  (cytosol)

554. D-Lysine:2-oxoglutarate aminotransferase (IR09746)
   2-Oxoglutarate + D-Lysine → 6-Amino-2-oxohexanoate + D-Glutamate  (cytosol)
   Genes: PP3590 or PP1972

555. 6-Amino-2-oxohexanoate >=< delta1-Piperideine-2-carboxylate + H2O (RR02327)
   6-Amino-2-oxohexanoate ⇌ delta1-Piperideine-2-carboxylate + H2O  (cytosol)
   Genes: PP3590 or PP1972

556. L-Pipecolate:NAD+ 2-oxidoreductase (R) (IR05590)
   H+ + NADH + delta1-Piperideine-2-carboxylate → NAD+ + L-Pipecolate  (cytosol)
   Genes: PP3591

557. L-Pipecolate:oxygen 1,6-oxidoreductase (IR01215)
   Oxygen + L-Pipecolate → H2O2 + 2,3,4,5-Tetrahydropyridine-2-carboxylate  (cytosol)
   Genes: PP5257

558. 2,3,4,5-Tetrahydropyridine-2-carboxylate + H2O >=<L-2-Aminoadipate 6-semialdehyde (RR01284)
   2,3,4,5-Tetrahydropyridine-2-carboxylate + H2O ⇌ L-2-Aminoadipate 6-semialdehyde  (cytosol)

559. L-2-Aminoadipate-6-semialdehyde:NAD+ 6-oxidoreductase (IR01758)
   NAD+ + L-2-Aminoadipate 6-semialdehyde + H2O → H+ + L-2-Aminoadipate + NADH  (cytosol)
   Genes: PP5278 or PP2589 or PP2680 or PP5258 or PP3463 or PP0545 or PP2694 or PP3357

560. L-2-Aminoadipate:2-oxoglutarate aminotransferase (IR01087)
   H+ + 2-Oxoglutarate + L-2-Aminoadipate → 2-Oxoadipate + L-Glutamate  (cytosol)

561. 2-Oxoadipate:lipoamde 2-oxidoreductase(decarboxylating andacceptor-succinylating) (IR03796)
   NAD+ + 2-Oxoadipate + CoA → 2 H+ + Glutaryl-CoA + CO2 + NADH  (cytosol)
   Genes: PP4189

562. Taurine, 2-oxoglutarate:O2 oxidoreductase (sulfite-forming) (IR02774)
   Oxygen + 2-Oxoglutarate + Taurine → Sulfite + Succinate + H+ + Aminoacetaldehyde + CO2  (cytosol)
   Genes: (PP0169) or (PP0230)

563. phosphoadenylyl-sulfate reductase (thioredoxin) (RR04302)
   Reduced thioredoxin + 3'-Phosphoadenylyl sulfate ⇌ Sulfite + Adenosine 3',5'-bisphosphate + Oxidized thioredoxin + 2 H+  (cytosol)
   Genes: PP2328

564. Adenosine 3',5'-bisphosphate 3'(2')-phosphohydrolase (IR03510)
   Adenosine 3',5'-bisphosphate + H2O → AMP + Orthophosphate  (cytosol)
   Genes: PP0261

565. Hydrogen-sulfide:NADP+ oxidoreductase (RR00529)
   Hydrogen sulfide + 3 NADP+ + 3 H2O ⇌ Sulfite + 5 H+ + 3 NADPH  (cytosol)
   Genes: PP0860 and PP2371

566. TRDR (IR04369)
   Oxidized thioredoxin + H+ + NADPH → Reduced thioredoxin + NADP+  (cytosol)
   Genes: PP0786

567. RNDR1 (IR04340)
   Reduced thioredoxin + ADP → Oxidized thioredoxin + dADP + H2O  (cytosol)
   Genes: PP1179 and PP1177

568. ATP:AMP phosphotransferase (RR03698)
   dAMP + ATP ⇌ dADP + ADP  (cytosol)
   Genes: PP1506

569. RNDR3 (IR04343)
   Reduced thioredoxin + CDP → dCDP + Oxidized thioredoxin + H2O  (cytosol)
   Genes: PP1179 and PP1177

570. ATP:CMP phosphotransferase (RR00910)
   ATP + dCMP ⇌ dCDP + ADP  (cytosol)
   Genes: PP1771

571. ATP:nucleoside-diphosphate phosphatransferase (RR01290)
   dCDP + ATP ⇌ dCTP + ADP  (cytosol)
   Genes: PP0849

572. dCTP aminohydrolase (IR01289)
   dCTP + H+ + H2O → NH4+ + dUTP  (cytosol)
   Genes: PP1100

573. ATP:nucleoside-diphosphate phosphatransferase (RR01295)
   dUDP + ATP ⇌ ADP + dUTP  (cytosol)
   Genes: PP0849

574. dUTP nucleotidohydrolase (IR01157)
   H2O + dUTP → Pyrophosphate + dUMP + H+  (cytosol)
   Genes: PP5286

575. ATP:dTMP phosphotransferase (RR01155)
   ATP + dUMP ⇌ dUDP + ADP  (cytosol)
   Genes: PP1593

576. dUMP + H2O >=< Deoxyuridine + Orthophosphate (IR01159)
   dUMP + H2O → Orthophosphate + Deoxyuridine  (cytosol)
   Genes: (PP1414) or (PP1620) or (PP2531)

577. L-methionine-S-oxide reductase (trdrd) (IR10034)
   Reduced thioredoxin + L-Methionine S-oxide → Oxidized thioredoxin + L-Methionine + H2O  (cytosol)
   Genes: PP0336

578. RNDR4 (IR04342)
   UDP + Reduced thioredoxin → Oxidized thioredoxin + dUDP + H2O  (cytosol)
   Genes: PP1179 and PP1177

579. RNDR2 (IR04341)
   Reduced thioredoxin + GDP → Oxidized thioredoxin + dGDP + H2O  (cytosol)
   Genes: PP1179 and PP1177

580. ATP:(d)GMP phosphotransferase (RR01147)
   ATP + dGMP ⇌ ADP + dGDP  (cytosol)
   Genes: PP5296

581. L-Homoserine:NADP+ oxidoreductase (RR00988)
   NADP+ + L-Homoserine ⇌ L-Aspartate 4-semialdehyde + H+ + NADPH  (cytosol)
   Genes: PP1470

582. L-Valine:NAD+ oxidoreductase(deaminating) (RR03658)
   NAD+ + L-Valine + H2O ⇌ 3-Methyl-2-oxobutanoate + H+ + NH4+ + NADH  (cytosol)
   Genes: PP4617

583. 3-Methyl-2-oxobutanoate:NAD+ oxidoreductase(CoA-mehtylpropanoylating) (IR00764)
   NAD+ + 3-Methyl-2-oxobutanoate + CoA → NADH + CO2 + 2-Methylpropanoyl-CoA  (cytosol)
   Genes: PP4401 and PP4402 and PP4404 and PP4404

584. 2-Methylpropanoyl-CoA:(acceptor) 2,3-oxidoreductase (IR01534)
   FAD + 2-Methylpropanoyl-CoA → FADH2 + 2-Methylprop-2-enoyl-CoA  (cytosol)
   Genes: (PP2437) or (PP2793)

585. (S)-3-Hydroxyisobutyryl-CoA hydro-lyase (IR02357)
   2-Methylprop-2-enoyl-CoA + H2O → (S)-3-Hydroxyisobutyryl-CoA  (cytosol)
   Genes: PP2136 or PP4066 or PP1412 or PP1845 or PP4030

586. (S)-3-Hydroxyisobutyryl-CoA hydrolase (IR04182)
   (S)-3-Hydroxyisobutyryl-CoA + H2O → (S)-3-Hydroxyisobutyrate + CoA  (cytosol)

587. 3-Hydroxy-2-methylpropanoate:NAD+ oxidoreductase (RR04183)
   NAD+ + (S)-3-Hydroxyisobutyrate ⇌ (S)-Methylmalonate semialdehyde + H+ + NADH  (cytosol)
   Genes: PP1143 or PP4666 or PP2047 or PP2136 or PP2214

588. (S)-Methylmalonate semialdehyde:NAD+ oxidoreductase(CoA-propanoylating) (IR00589)
   NAD+ + (S)-Methylmalonate semialdehyde + CoA → Propanoyl-CoA + H+ + CO2 + NADH  (cytosol)
   Genes: PP0597 or PP4667

589. Propanoyl-CoA:(acceptor) 2,3-oxidoreductase (RR00579)
   Propanoyl-CoA + FAD + 4 H+ ⇌ FADH2 + Propenoyl-CoA  (cytosol)
   Genes: (PP2437) or (PP2793)

590. 3-Hydroxypropionyl-CoA hydro-lyase (RR03900)
   3-Hydroxypropionyl-CoA ⇌ Propenoyl-CoA + H2O  (cytosol)
   Genes: PP2136 or PP4066 or PP1412 or PP1845 or PP4030

591. Propinol adenylate:CoA ligase (AMP-forming) (RR00581)
   Propinol adenylate + CoA ⇌ AMP + Propanoyl-CoA + 2 H+  (cytosol)
   Genes: (PP4702) or (PP4487) or (PP2351) or (PP2213)

592. Propanoyl-CoA:carbon-dioxide ligase (ADP-forming) (IR01040)
   HCO3- + Propanoyl-CoA + ATP → (S)-2-Methyl-3-oxopropanoyl-CoA + Orthophosphate + H+ + ADP  (cytosol)
   Genes: (PP4065 and PP4067) or (PP1996 and PP1607)

593. (S)-Methylmalonate semialdehyde:NAD+ oxidoreductase (IR03961)
   NAD+ + (S)-Methylmalonate semialdehyde + H2O → Methylmalonate + H+ + NADH  (cytosol)
   Genes: PP5278 or PP2589 or PP2680 or PP5258 or PP3463 or PP0545 or PP2694 or PP3357

594. L-Alanine racemase (RR00214)
   L-Alanine ⇌ D-Alanine  (cytosol)
   Genes: (PP3722) or (PP5269)

595. D-alanine-D-alanine ligase (RR08885)
   ATP + 2 D-Alanine ⇌ Orthophosphate + H+ + ADP + D-Alanyl-D-alanine  (cytosol)
   Genes: (PP1339) or (PP4346)

596. UDP-N-acetylmuramoyl-L-alanyl-D-glutamyl-L-lysine:alanyl-D-alanineligase (ADP-forming) (IR02503)
   ATP + D-Alanyl-D-alanine + UDP-N-acetylmuramoyl-L-alanyl-D-glutamyl-L-lysine → Orthophosphate + H+ + ADP + UDP-N-acetylmuramoyl-L-alanyl-D-glutamyl-L-lysyl-D-alanyl-D-alanine  (cytosol)
   Genes: PP1333

597. UDP-N-acetylmuramoyl-L-alanyl-D-glutamyl-L-lysine:alanyl-D-alanineligase (ADP-forming) (IR02504)
   ATP + D-Alanyl-D-alanine + UDP-N-acetylmuramoyl-L-alanyl-gamma-D-glutamyl-L-lysine → Orthophosphate + UDPMurAc(oyl-L-Ala-D-gamma-Glu-L-Lys-D-Ala-D-Ala) + H+ + ADP  (cytosol)
   Genes: PP1333

598. D-Amino acid dehydrogenase (IR04206)
   D-Alanine + FAD + H2O → FADH2 + Pyruvate + NH4+  (cytosol)
   Genes: PP4434 or PP5270

599. 6-Carboxyhexanoyl-CoA:L-alanine C-carboxyhexanoyltransferase(decarboxylating) (IR01826)
   6-Carboxyhexanoyl-CoA + H+ + L-Alanine → 8-Amino-7-oxononanoate + CoA + CO2  (cytosol)
   Genes: PP0363

600. 2-Phosphonoacetaldehyde phosphonohydrolase (IR00442)
   Phosphonoacetaldehyde + H2O → Acetaldehyde + Orthophosphate  (cytosol)
   Genes: PP2208

601. N2-Succinyl-L-glutamate 5-semialdehyde:NAD+ oxidoreductase (RR04170)
   NAD+ + N2-Succinyl-L-glutamate 5-semialdehyde + H2O ⇌ N2-Succinyl-L-glutamate + 2 H+ + NADH  (cytosol)
   Genes: PP4478

602. N2-Succinyl-L-glutamate + H2O >=< L-Glutamate + Succinate (IR00222)
   N2-Succinyl-L-glutamate + H2O → Succinate + L-Glutamate  (cytosol)
   Genes: PP4475

603. (S)-3-Hydroxytetradecanoyl-CoA hydro-lyase (RR04086)
   (S)-3-Hydroxytetradecanoyl-CoA ⇌ trans-Tetradec-2-enoyl-CoA + H2O  (cytosol)
   Genes: PP2136 or PP4066 or PP1412 or PP1845 or PP4030

604. 4-Carboxymuconolactone carboxy-lyase (RR02006)
   2-Carboxy-2,5-dihydro-5-oxofuran-2-acetate + H+ ⇌ 2-Oxo-2,3-dihydrofuran-5-acetate + CO2  (cytosol)
   Genes: (PP1381) or (PP3648)

605. 2-Oxo-2,5-dihydrofuran-5-acetate delta3-delat2-isomerase (RR02374)
   2,5-Dihydro-5-oxofuran-2-acetate ⇌ 2-Oxo-2,3-dihydrofuran-5-acetate  (cytosol)
   Genes: PP3714

606. 4-Carboxymethylbut-3-en-4-olide enol-lactonohydrolase (RR01726)
   2-Oxo-2,3-dihydrofuran-5-acetate + H2O ⇌ H+ + 3-Oxoadipate  (cytosol)
   Genes: PP1380

607. Palmitate:CoA ligase (AMP-forming) (RR00812)
   ATP + Palmitate + CoA ⇌ Palmitoyl-CoA + Pyrophosphate + AMP  (cytosol)
   Genes: PP1689 and (PP4549 or PP4550)

608. Palmitoyl-CoA:oxygen 2-oxidoreductase (IR00811)
   Palmitoyl-CoA + FAD → FADH2 + trans-Hexadec-2-enoyl-CoA  (cytosol)
   Genes: PP2216 or PP2437 or PP1893

609. (S)-3-Hydroxyhexadecanoyl-CoA hydro-lyase (RR04085)
   (S)-3-Hydroxyhexadecanoyl-CoA ⇌ trans-Hexadec-2-enoyl-CoA + H2O  (cytosol)
   Genes: PP2136 or PP4066 or PP1412 or PP1845 or PP4030

610. (S)-Hydroxyhexanoyl-CoA hydro-lyase (RR04095)
   (S)-Hydroxyhexanoyl-CoA ⇌ trans-Hex-2-enoyl-CoA + H2O  (cytosol)
   Genes: PP2136 or PP4066 or PP1412 or PP1845 or PP4030

611. Hexanoyl-CoA:(acceptor) 2,3-oxidoreductase (RR04097)
   Hexanoyl-CoA + FAD ⇌ FADH2 + trans-Hex-2-enoyl-CoA  (cytosol)
   Genes: PP4948 or PP1893 or PP2437

612. 3-Isopropylmalate:NAD+ oxidoreductase (RR02468)
   NAD+ + 3-Isopropylmalate ⇌ 3-Carboxy-4-methyl-2-oxopentanoate + H+ + NADH  (cytosol)
   Genes: PP1988

613. 4-Methyl-2-oxopentanoate + CO2 >=<3-Carboxy-4-methyl-2-oxopentanoate (R) (IR08155)
   3-Carboxy-4-methyl-2-oxopentanoate + H+ → 4-Methyl-2-oxopentanoate + CO2  (cytosol)

614. ATP:nucleoside-diphosphate phosphatransferase (RR02032)
   dIDP + ATP + H+ ⇌ dITP + ADP  (cytosol)
   Genes: PP0849

615. ATP:polyphosphate phosphotransferase (RR00098)
   Pyrophosphate + ATP ⇌ Inorganic triphosphate + ADP  (cytosol)
   Genes: PP5217

616. Cobalt-precorrin 6 + NADPH + H+ >=< Cobalt-dihydro-precorrin 6 +NADP+ (RR03162)
   H+ + NADPH + Cobalt-precorrin 6 ⇌ Cobalt-dihydro-precorrin 6 + NADP+  (cytosol)
   Genes: PP4832

617. (S)-3-Hydroxydodecanoyl-CoA hydro-lyase (RR02322)
   (S)-3-Hydroxydodecanoyl-CoA ⇌ 2-trans-Dodecenoyl-CoA + H2O  (cytosol)
   Genes: PP2136 or PP4066 or PP1412 or PP1845 or PP4030

618. succinate dehyrdogenase (RR04368)
   FADH2 + Ubiquinone-8 ⇌ FAD + Ubiquinol-8  (cytosol)
   Genes: PP4190 and PP4191 and PP4192 and PP4193

619. Propanoate:CoA ligase (AMP-forming) (RR00827)
   ATP + 2 H+ + Propanoate ⇌ Propinol adenylate + Pyrophosphate  (cytosol)
   Genes: (PP4702) or (PP4487) or (PP2351) or (PP2213)